tfe3a (ZFIN:ZDB-GENE-010919-2)
GO-CAM causal activity model. Organism: Danio rerio.

Annotated activities:
- tfe3a has DNA-binding transcription factor activity, RNA polymerase II-specific [PMID 11543618]
- tfe3a acts causally upstream of or within DNA-templated transcription [PMID 11543618]
- tfe3a has protein dimerization activity [PMID 11543618]
Other statements:
- tfe3a (located in nucleoplasm) [PMID 11543618]